Ligand: MTNR1B
Organism: Homo sapiens
Protein name: Melatonin receptor type 1B

Receptors in cell-cell communication lists:
GNAI2 (Guanine nucleotide-binding protein G(i) subunit alpha-2): listed by Baccin 2019 (via LIANA); most lists have ligand and receptor the other way round